# ywlE to ywlG operon

Organism: Bacillus subtilis 168
Source: SubtiWiki

Genes in order:
1. ywlE (BSU_36930): protein arginine phosphatase
2. ywlF (BSU_36920): ribose-5-phosphate isomerase
3. ywlG (BSU_36910): unknown
